Reaction: UDP-D-glucose + Luteolin <-> UDP + Luteolin 7-O-beta-D-glucoside (SABIO-RK)
Pathways: Flavone and flavonol biosynthesis
KEGG Reaction: R03588